Caption: Model for induction of KSHV reactivation by metabolic end products from gram-negative bacteria, which contain high levels of butyric acid, inhibit cellular HDACs, and activate the p38 kinase pathway. Activation of the p38 pathway may lead to phosphorylation of cellular histones, which results in increased sensitivity to acetylation by histone acetyltransferases. The combined effects of HDAC inhibition and increased acetylation sensitivity result in hyperacetylation of the histones on immediate early viral promoters. The acetylation event neutralizes the positive charge of the histone tail and remodels chromatin structure, making the nucleosome accessible for binding to transcription factors and activation of the temporal cascade of viral gene expression and subsequent viral production. Viral genes are denoted as E (early), IE (immediate early), and L (late). MEK, mitogen-activated protein kinase/extracellular signal-regulated protein kinase kinase; SB, SB202190; PD, PD169316.
Paper: Signaling Cascades Triggered by Bacterial Metabolic End Products during Reactivation of Kaposi's Sarcoma-Associated Herpesvirus . T. L. Morris, et al. J Virol. 2007 Jun;81(11):6032-6042. PMC1900322, FIG. 7
Pathway figure: Induction of KSHV reactivation by metabolic end products from gram-negative bacteria, which contain high levels of butyric acid, inhibit cellular HDACs, and activate the p38 kinase pathway
